MNXR120141: reaction in the MetaNetX namespace

Reaction: 3-hydroxy-L-homotyrosine + a lineolate-L-ornithine-L-threonine-trans-hydroxy-L-prolyl-[acp] + ATP = a lineolate-L-ornithine-L-threonine-trans-hydroxy-L-proline-3-hydroxy-L-homotyrosyl-[acp] + H(+) + ADP + phosphate
Mass and charge balanced.
Compounds:
- 3-hydroxy-L-homotyrosine (MNXM147786; metacycM:CPD-17730), C10H13NO4, charge 0, SMILES [NH3+][C@H](C(=O)[O-])[C@@H](O)CC1=CC=C(O)C=C1
- a lineolate-L-ornithine-L-threonine-trans-hydroxy-L-prolyl-[acp] (MNXM148518; metacycM:CPD-17743), C46H80N7O14PS*2, charge 0, SMILES [*]N[C@@H](COP(=O)([O-])OCC(C)(C)[C@@H](O)C(=O)NCCC(=O)NCCSC(=O)[C@@H]1C[C@@H](O)CN1C(=O)[C@@H](NC(=O)C(CCC[NH3+])NC(=O)CCCCCCC/C=C\C/C=C\CCCCC)[C@@H](C)O)C([*])=O
- ATP (MNXM3; chebi:30616), C10H12N5O13P3, charge -4, SMILES NC1=NC=NC2=C1N=CN2[C@@H]1O[C@H](COP(=O)([O-])OP(=O)([O-])OP(=O)([O-])[O-])[C@@H](O)[C@H]1O
- a lineolate-L-ornithine-L-threonine-trans-hydroxy-L-proline-3-hydroxy-L-homotyrosyl-[acp] (MNXM147787; metacycM:CPD-17744), C56H91N8O17PS*2, charge 0, SMILES [*]N[C@@H](COP(=O)([O-])OCC(C)(C)[C@@H](O)C(=O)NCCC(=O)NCCSC(=O)[C@@H](NC(=O)[C@@H]1C[C@@H](O)CN1C(=O)[C@@H](NC(=O)C(CCC[NH3+])NC(=O)CCCCCCC/C=C\C/C=C\CCCCC)[C@@H](C)O)[C@@H](O)CC1=CC=C(O)C=C1)C([*])=O
- H(+) (MNXM1; mnx:PROTON), H, charge 1, SMILES [H+]
- ADP (MNXM40333; chebi:456216), C10H12N5O10P2, charge -3, SMILES NC1=NC=NC2=C1N=CN2[C@@H]1O[C@H](COP(=O)([O-])OP(=O)([O-])[O-])[C@@H](O)[C@H]1O
- phosphate (MNXM9; chebi:43474), HO4P, charge -2, SMILES [H]OP(=O)([O-])[O-]
EC numbers: 6.3.2

The same reaction in each source database:
- MetaCyc RXN-16503: a lineolate-L-ornithine-L-threonine-trans-hydroxy-L-prolyl-[acp] + 3-hydroxy-L-homotyrosine + ATP => a lineolate-L-ornithine-L-threonine-trans-hydroxy-L-proline-3-hydroxy-L-homotyrosyl-[acp] + ADP + phosphate + H+
- ModelSEED rxn41539: ATP + 3-hydroxy-L-homotyrosine + CPD-17743 = ADP + Phosphate + H+ + CPD-17744
